Organism: Lactobacillaceae
Source: RegPrecise 3
Regulator type: RNA regulatory element
Genomes: Leuconostoc mesenteroides subsp. mesenteroides ATCC 8293 (5 genes); Oenococcus oeni PSU-1 (1 genes); Lactobacillus plantarum WCFS1 (1 genes); Lactobacillus johnsonii NCC 533 (1 genes); Lactobacillus acidophilus NCFM (1 genes); Pediococcus pentosaceus ATCC 25745 (5 genes); Lactobacillus sakei subsp. sakei 23K (1 genes); Lactobacillus delbrueckii subsp. bulgaricus ATCC BAA-365 (1 genes); Lactobacillus casei ATCC 334 (1 genes); Lactobacillus fermentum IFO 3956 (5 genes); Lactobacillus salivarius subsp. salivarius UCC118 (1 genes); Lactobacillus brevis ATCC 367 (5 genes); Lactobacillus helveticus DPC 4571 (1 genes); Lactobacillus reuteri JCM 1112 (4 genes); Lactobacillus rhamnosus GG (1 genes)

Regulated gene orthologs, most conserved first:
- ribU (Substrate-specific component RibU of riboflavin ECF transporter): 14 of 15 genomes (LEUM_1295, OEOE_1680, lp_1887, LJ1088, LBA0965, PEPE_1593, LSA1023, LBUL_0772, LSEI_1373, LAF_0875, LSL_0937, LVIS_0772, lhv_1057, LGG_01383)
- ribD (Diaminohydroxyphosphoribosylaminopyrimidine deaminase (EC 3.5.4.26) / 5-amino-6-(5-phosphoribosylamino)uracil reductase (EC 1.1.1.193)): 5 of 15 genomes (LEUM_0822, PEPE_1820, LAF_0776, LVIS_1653, LAR_0824)
- ribE (Riboflavin synthase alpha chain (EC 2.5.1.9)): 5 of 15 genomes (LEUM_0823, PEPE_1819, LAF_0775, LVIS_1652, LAR_0825)
- ribBA (3,4-dihydroxy-2-butanone 4-phosphate synthase / GTP cyclohydrolase II (EC 3.5.4.25)): 5 of 15 genomes (LEUM_0824, PEPE_1818, LAF_0774, LVIS_1651, LAR_0826)
- ribH (6,7-dimethyl-8-ribityllumazine synthase (EC 2.5.1.9)): 5 of 15 genomes (LEUM_0825, PEPE_1817, LAF_0773, LVIS_1650, LAR_0827)

Regulog: FMN - Lactobacillaceae
Biological process: Riboflavin biosynthesis
Effector: Flavin mononucleotide
Regulator family: RF00050
